RIN3 (Homo sapiens): relations recorded in Comparative Toxicogenomics Database
This database curates links between chemicals and genes. Its gene-to-gene pairs are inferred by rule, often only because both genes are linked to the same chemical, so the cited papers may not show a direct effect.

RIN3 has its state changed by CXCL8 [PMID 25435355, 28238931]; HSPA1A [PMID 25435355, 31730894].
RIN3 is affected by 17beta-estradiol [PMID 23019147]; 2,2',4,4'-Tetrabromodiphenyl ether [PMID 23146750]; 8-Br-cAMP [PMID 22079614]; CGP 52608 [PMID 28238834]; Resveratrol [PMID 23557933]; aflatoxin B1 [PMID 21641981, 30157460]; all-trans-retinoic acid [PMID 33167477]; amiodarone [PMID 19774075]; benzo[a]pyrene [PMID 25435355, 26238291, 30157460]; bis(2-ethylhexyl) phthalate [PMID 31163220]; bisphenol A [PMID 30951980, 32156529, 34585602, 36232920]; cadmium atom [PMID 35301059, 37325564]; caffeine [PMID 35688186]; calcitriol [PMID 21592394]; copper(II) sulfate [PMID 19549813]; cyclosporin A [PMID 25562108]; dicrotophos [PMID 28302478]; hydralazine [PMID 17183730]; methotrexate [PMID 24449571]; perfluorooctanoic acid [PMID 23146750]; testosterone [PMID 21592394]; urethane [PMID 28818685]; valproic acid [PMID 17183730, 29154799].
RIN3 is in a complex with RORA.